Pathway: fatty acid biosynthesis
Organism: Acidovorax sp. (strain JS42)

Class: Lipid metabolism

Member: Acyl carrier protein, gene acpP (Ajs_3277), UniProt A1WAX5
  Location: Cytoplasm
  Function: Carrier of the growing fatty acid chain in fatty acid biosynthesis.
  Evidence for the pathway: by sequence model
Member: Beta-ketoacyl-[acyl-carrier-protein] synthase III, gene fabH (Ajs_3280), UniProt A1WAX8, EC 2.3.1.180
  malonyl-[ACP] + acetyl-CoA + H(+) = 3-oxobutanoyl-[ACP] + CO2 + CoA [RHEA:12080]
  Location: Cytoplasm
  Evidence for the pathway: by sequence model
